Dusp16: innate immunity interactions
Curated in InnateDB. Organism: Mus musculus.

- Prdm1 transcriptionally down-regulates Dusp16 (transcriptional regulation; Dusp16 DNA). chromatin immunoprecipitation assay, keratinocyte, PMID 17846422